Regulator: STP1
Organism: Saccharomyces cerevisiae S288C
Source: Saccharomyces Genome Database (part 1 of 2)
Regulator gene: YDR463W, Stp1p

Targets (616):
- RDN25-1, 25S ribosomal RNA: microarray RNA expression level
- YNCB0013W (tQ(UUG)B), tRNA-Gln: microarray RNA expression level
- AIM2 (YAL049C), protein AIM2: chromatin immunoprecipitation-chip, cellular response to heat
- FLC2 (YAL053W), flavin adenine dinucleotide transporter FLC2: chromatin immunoprecipitation-chip, cellular response to heat
- ACS1 (YAL054C), acetate--CoA ligase 1: chromatin immunoprecipitation-chip, cellular response to heat
- FLO9 (YAL063C), flocculin FLO9: chromatin immunoprecipitation-chip, cellular response to heat
- DFP2 (YAR029W), DUP240 family protein: chromatin immunoprecipitation-chip, cellular response to heat
- PHO11 (YAR071W), acid phosphatase PHO11: microarray RNA expression level
- NCL1 (YBL024W), tRNA (cytosine-C5-)-methyltransferase: chromatin immunoprecipitation-chip, cellular response to heat
- HEK2 (YBL032W), Hek2p: chromatin immunoprecipitation-chip, cellular response to heat
- RIB1 (YBL033C), GTP cyclohydrolase II: chromatin immunoprecipitation-chip, cellular response to heat
- YBL044W, uncharacterized protein: chromatin immunoprecipitation-chip, cellular response to heat
- TOD6 (YBL054W), Tod6p: chromatin immunoprecipitation-chip, cellular response to heat
- YBL071C-B, uncharacterized protein: chromatin immunoprecipitation-chip, cellular response to heat
- CDC27 (YBL084C), anaphase promoting complex subunit CDC27: chromatin immunoprecipitation-chip, cellular response to heat
- SFT2 (YBL102W), Sft2p: chromatin immunoprecipitation-chip, cellular response to heat
- SEA4 (YBL104C), Sea4p: chromatin immunoprecipitation-chip
- RCR1 (YBR005W), Rcr1p: microarray RNA expression level
- HHF1 (YBR009C), histone H4: chromatin immunoprecipitation-chip, cellular response to heat
- HHT1 (YBR010W), histone H3: chromatin immunoprecipitation-chip, cellular response to heat; microarray RNA expression level
- YBR013C, uncharacterized protein: chromatin immunoprecipitation-chip, cellular response to heat
- SCO2 (YBR024W), putative thioredoxin peroxidase SCO2: chromatin immunoprecipitation-chip, cellular response to heat
- ETR1 (YBR026C), enoyl-: chromatin immunoprecipitation-chip, cellular response to heat
- YPK3 (YBR028C), putative protein kinase YPK3: chromatin immunoprecipitation-chip, cellular response to heat
- QDR3 (YBR043C), Qdr3p: chromatin immunoprecipitation-chip, cellular response to heat; chromatin immunoprecipitation-chip
- GIP1 (YBR045C), protein phosphatase regulator GIP1: chromatin immunoprecipitation-chip, cellular response to heat
- REG2 (YBR050C), protein phosphatase regulator REG2: chromatin immunoprecipitation-chip, cellular response to heat
- NRG2 (YBR066C), Nrg2p: chromatin immunoprecipitation-chip, cellular response to heat
- BAP2 (YBR068C), branched-chain amino acid permease BAP2: microarray RNA expression level
- TAT1 (YBR069C), amino acid transporter TAT1: microarray RNA expression level
- YBR071W, uncharacterized protein: chromatin immunoprecipitation-chip, cellular response to heat
- PHO3 (YBR092C), acid phosphatase PHO3: chromatin immunoprecipitation-chip, cellular response to heat
- PBY1 (YBR094W), putative tubulin tyrosine ligase: chromatin immunoprecipitation-chip, cellular response to heat
- FES1 (YBR101C), Hsp70 nucleotide exchange factor FES1: chromatin immunoprecipitation-chip, cellular response to heat
- IML3 (YBR107C), Iml3p: chromatin immunoprecipitation-chip, cellular response to heat
- LYS2 (YBR115C), L-aminoadipate-semialdehyde dehydrogenase: chromatin immunoprecipitation-chip, cellular response to heat
- SUP45 (YBR143C), translation termination factor eRF1: chromatin immunoprecipitation-chip, cellular response to heat
- MRPS9 (YBR146W), mitochondrial 37S ribosomal protein uS9m MRPS9: chromatin immunoprecipitation-chip, cellular response to heat
- IFA38 (YBR159W), ketoreductase: chromatin immunoprecipitation-chip, cellular response to heat
- POP7 (YBR167C), ribonuclease P/MRP protein subunit POP7: chromatin immunoprecipitation-chip, cellular response to heat
- PEX32 (YBR168W), Pex32p: chromatin immunoprecipitation-chip, cellular response to heat
- ECM31 (YBR176W), 3-methyl-2-oxobutanoate hydroxymethyltransferase: chromatin immunoprecipitation-chip, cellular response to heat
- PGI1 (YBR196C), glucose-6-phosphate isomerase: chromatin immunoprecipitation-chip, cellular response to heat
- YBR196C-A, uncharacterized protein: chromatin immunoprecipitation-chip, cellular response to heat
- KTR4 (YBR199W), putative mannosyltransferase: chromatin immunoprecipitation-chip, cellular response to heat
- MCM7 (YBR202W), DNA replication licensing factor MCM7: chromatin immunoprecipitation-chip, cellular response to heat
- MET8 (YBR213W), bifunctional precorrin-2 dehydrogenase/sirohydrochlorin ferrochelatase MET8: chromatin immunoprecipitation-chip, cellular response to heat
- YBR219C, uncharacterized protein: chromatin immunoprecipitation-chip, cellular response to heat
- ARC40 (YBR234C), Arc40p: chromatin immunoprecipitation-chip, cellular response to heat
- GPX2 (YBR244W), glutathione peroxidase GPX2: microarray RNA expression level
- RCF3 (YBR255C-A), Rcf3p: chromatin immunoprecipitation-chip, cellular response to heat
- YBR259W, uncharacterized protein: chromatin immunoprecipitation-chip, cellular response to heat
- TSC10 (YBR265W), 3-dehydrosphinganine reductase: chromatin immunoprecipitation-chip, cellular response to heat
- BIT2 (YBR270C), Bit2p: chromatin immunoprecipitation-chip, cellular response to heat
- PAF1 (YBR279W), Paf1p: chromatin immunoprecipitation-chip, cellular response to heat
- YBR287W, uncharacterized protein: chromatin immunoprecipitation-chip, cellular response to heat
- VBA2 (YBR293W), Vba2p: chromatin immunoprecipitation-chip, cellular response to heat
- DCC1 (YCL016C), Dcc1p: chromatin immunoprecipitation-chip, cellular response to heat
- HIS4 (YCL030C), trifunctional histidinol dehydrogenase/phosphoribosyl-AMP cyclohydrolase/phosphoribosyl-ATP diphosphatase: chromatin immunoprecipitation-chip, cellular response to heat
- POF1 (YCL047C), nicotinamide-nucleotide adenylyltransferase: chromatin immunoprecipitation-chip, cellular response to heat
- KTA1 (YCL049C), K62 aerolysin-like protein KTA1: chromatin immunoprecipitation-chip, cellular response to heat
- CIT2 (YCR005C), citrate (Si)-synthase CIT2: chromatin immunoprecipitation-chip, cellular response to heat
- DFP3 (YCR007C), DUP240 family protein: chromatin immunoprecipitation-chip, cellular response to heat
- HSP30 (YCR021C), Hsp30p: chromatin immunoprecipitation-chip, cellular response to heat; microarray RNA expression level
- RIM1 (YCR028C-A), Rim1p: chromatin immunoprecipitation-chip, cellular response to heat
- SYP1 (YCR030C), Syp1p: chromatin immunoprecipitation-chip, cellular response to heat
- ELO2 (YCR034W), fatty acid elongase ELO2: chromatin immunoprecipitation-chip, cellular response to heat
- ACL1 (YCR051W), ribosomal protein chaperone ACL1: chromatin immunoprecipitation-chip, cellular response to heat
- RSC6 (YCR052W), Rsc6p: chromatin immunoprecipitation-chip, cellular response to heat
- PWP2 (YCR057C), snoRNA-binding rRNA-processing protein PWP2: chromatin immunoprecipitation-chip, cellular response to heat
- OCA4 (YCR095C), Oca4p: chromatin immunoprecipitation-chip, cellular response to heat
- RPT2 (YDL007W), proteasome regulatory particle base subunit RPT2: chromatin immunoprecipitation-chip, cellular response to heat
- YDL023C: microarray RNA expression level
- DBP10 (YDL031W), ATP-dependent RNA helicase DBP10: chromatin immunoprecipitation-chip, cellular response to heat
- SLM3 (YDL033C), tRNA-5-taurinomethyluridine 2-sulfurtransferase: chromatin immunoprecipitation-chip, cellular response to heat
- PUS9 (YDL036C), pseudouridine synthase PUS9: chromatin immunoprecipitation-chip, cellular response to heat
- RXT3 (YDL076C), Rxt3p: chromatin immunoprecipitation-chip, cellular response to heat
- VAM6 (YDL077C), Vam6p: chromatin immunoprecipitation-chip, cellular response to heat
- YFH1 (YDL120W), ferroxidase: chromatin immunoprecipitation-chip, cellular response to heat
- RPL41B (YDL133C-A), 60S ribosomal protein eL41 RPL41B: chromatin immunoprecipitation-chip, cellular response to heat
- SRF1 (YDL133W), phospholipase D regulator: chromatin immunoprecipitation-chip, cellular response to heat
- NOP14 (YDL148C), snoRNA-binding rRNA-processing protein NOP14: chromatin immunoprecipitation-chip, cellular response to heat
- DHH1 (YDL160C), DExD/H-box ATP-dependent RNA helicase DHH1: chromatin immunoprecipitation-chip, cellular response to heat
- IPF1 (YDL176W), Gid12p: chromatin immunoprecipitation-chip, cellular response to heat
- YDL177C, uncharacterized protein: chromatin immunoprecipitation-chip, cellular response to heat
- RPL41A (YDL184C), 60S ribosomal protein eL41 RPL41A: chromatin immunoprecipitation-chip, cellular response to heat
- RPL35A (YDL191W), 60S ribosomal protein uL29 RPL35A: chromatin immunoprecipitation-chip, cellular response to heat
- SEC31 (YDL195W), Sec31p: chromatin immunoprecipitation-chip, cellular response to heat
- GLE1 (YDL207W), nucleoporin GLE1: chromatin immunoprecipitation-chip, cellular response to heat
- YDL218W, uncharacterized protein: chromatin immunoprecipitation-chip, cellular response to heat
- HBT1 (YDL223C), Hbt1p: chromatin immunoprecipitation-chip, cellular response to heat
- HO (YDL227C), Hop: chromatin immunoprecipitation-chip, cellular response to heat
- OST4 (YDL232W), olichyl-diphosphooligosaccharide--protein glycotransferase OST4: chromatin immunoprecipitation-chip, cellular response to heat
- AIM6 (YDL237W), Aim6p: chromatin immunoprecipitation-chip, cellular response to heat
- RAD57 (YDR004W), putative DNA-dependent ATPase RAD57: chromatin immunoprecipitation-chip, cellular response to heat
- SNQ2 (YDR011W), ATP-binding cassette transporter SNQ2: chromatin immunoprecipitation-chip, cellular response to heat
- NSI1 (YDR026C), Nsi1p: chromatin immunoprecipitation-chip, cellular response to heat
- EHD3 (YDR036C), mitochondrial 37S ribosomal protein mS47 EHD3: chromatin immunoprecipitation-chip, cellular response to heat
- KRS1 (YDR037W), lysine--tRNA ligase KRS1: chromatin immunoprecipitation-chip, cellular response to heat
- NRG1 (YDR043C), transcriptional regulator NRG1: chromatin immunoprecipitation-chip, cellular response to heat
- HEM13 (YDR044W), coproporphyrinogen oxidase: chromatin immunoprecipitation-chip, cellular response to heat
- BAP3 (YDR046C), amino acid transporter BAP3: chromatin immunoprecipitation-chip, cellular response to heat; chromatin immunoprecipitation-chip
- HEM12 (YDR047W), uroporphyrinogen decarboxylase HEM12: chromatin immunoprecipitation-chip
- PST1 (YDR055W), Pst1p: chromatin immunoprecipitation-chip, cellular response to heat
- SED1 (YDR077W), Sed1p: microarray RNA expression level
- SHU2 (YDR078C), Shu2p: chromatin immunoprecipitation-chip, cellular response to heat
- PET100 (YDR079W), Pet100p: chromatin immunoprecipitation-chip, cellular response to heat
- ILT1 (YDR090C), Ilt1p: chromatin immunoprecipitation-chip, cellular response to heat
- BMH2 (YDR099W), 14-3-3 family protein BMH2: chromatin immunoprecipitation-chip, cellular response to heat
- YDR109C, putative phosphotransferase: chromatin immunoprecipitation-chip, cellular response to heat
- MRPL1 (YDR116C), mitochondrial 54S ribosomal protein uL1m MRPL1: chromatin immunoprecipitation-chip, cellular response to heat
- ARO1 (YDR127W), pentafunctional protein ARO1p: chromatin immunoprecipitation-chip, cellular response to heat
- MRX16 (YDR132C), Mrx16p: chromatin immunoprecipitation-chip, cellular response to heat
- SAC3 (YDR159W), Sac3p: chromatin immunoprecipitation-chip, cellular response to heat
- SSY1 (YDR160W), Ssy1p: chromatin immunoprecipitation-chip, cellular response to heat
- TRM82 (YDR165W), Trm82p: chromatin immunoprecipitation-chip, cellular response to heat
- HSP42 (YDR171W), heat shock protein HSP42: chromatin immunoprecipitation-chip, cellular response to heat
- NGG1 (YDR176W), histone acetyltransferase NGG1: chromatin immunoprecipitation-chip, cellular response to heat
- SCC2 (YDR180W), cohesin-loading factor complex subunit SCC2: chromatin immunoprecipitation-chip, cellular response to heat
- SAS4 (YDR181C), Sas4p: chromatin immunoprecipitation-chip, cellular response to heat
- MSS116 (YDR194C), ATP-dependent RNA helicase: chromatin immunoprecipitation-chip, cellular response to heat
- CAB5 (YDR196C), putative dephospho-CoA kinase: chromatin immunoprecipitation-chip, cellular response to heat
- VPS64 (YDR200C), Vps64p: chromatin immunoprecipitation-chip, cellular response to heat
- CPP2 (YDR210W), cysteine-rich palmitoylated domain-containing protein CPP2: chromatin immunoprecipitation-chip, cellular response to heat
- MRPL7 (YDR237W), mitochondrial 54S ribosomal protein uL5m MRPL7: chromatin immunoprecipitation-chip, cellular response to heat
- SNU56 (YDR240C), Snu56p: chromatin immunoprecipitation-chip, cellular response to heat
- AMD2 (YDR242W), putative amidase: chromatin immunoprecipitation-chip, cellular response to heat
- PRP28 (YDR243C), mRNA splicing protein PRP28: chromatin immunoprecipitation-chip, cellular response to heat
- PEX5 (YDR244W), Pex5p: chromatin immunoprecipitation-chip, cellular response to heat
- HSP78 (YDR258C), chaperone ATPase HSP78: chromatin immunoprecipitation-chip, cellular response to heat
- BSC2 (YDR275W), triglyceride-associated lipolysis regulator TLD1: chromatin immunoprecipitation-chip, cellular response to heat
- PMP3 (YDR276C), Pmp3p: chromatin immunoprecipitation-chip, cellular response to heat
- DPP1 (YDR284C), bifunctional diacylglycerol diphosphate phosphatase/phosphatidate phosphatase: chromatin immunoprecipitation-chip, cellular response to heat
- ATP5 (YDR298C), F1F0 ATP synthase subunit 5: chromatin immunoprecipitation-chip, cellular response to heat
- OMS1 (YDR316W), putative RNA methyltransferase: chromatin immunoprecipitation-chip, cellular response to heat
- SWA2 (YDR320C), auxilin-like protein SWA2: chromatin immunoprecipitation-chip, cellular response to heat
- MRPS28 (YDR337W), mitochondrial 37S ribosomal protein uS15m MRPS28: chromatin immunoprecipitation-chip, cellular response to heat
- HXT3 (YDR345C), hexose transporter HXT3: chromatin immunoprecipitation-chip, cellular response to heat
- TRP4 (YDR354W), anthranilate phosphoribosyltransferase: chromatin immunoprecipitation-chip, cellular response to heat
- EAF1 (YDR359C), Eaf1p: chromatin immunoprecipitation-chip, cellular response to heat
- ATO3 (YDR384C), putative ammonium permease ATO3: chromatin immunoprecipitation-chip, cellular response to heat
- MUS81 (YDR386W), Mus81p: chromatin immunoprecipitation-chip, cellular response to heat
- SXM1 (YDR395W), Sxm1p: chromatin immunoprecipitation-chip, cellular response to heat
- MRP20 (YDR405W), mitochondrial 54S ribosomal protein uL23m MRP20: chromatin immunoprecipitation-chip, cellular response to heat
- RPN9 (YDR427W), proteasome regulatory particle lid subunit RPN9: chromatin immunoprecipitation-chip, cellular response to heat
- YHP1 (YDR451C), Yhp1p: chromatin immunoprecipitation-chip, cellular response to heat
- MFA1 (YDR461W), mating pheromone a: chromatin immunoprecipitation-chip, cellular response to heat
- STP1 (YDR463W), Stp1p: chromatin immunoprecipitation-chip, cellular response to heat
- RPL27B (YDR471W), 60S ribosomal protein eL27 RPL27B: chromatin immunoprecipitation-chip, cellular response to heat
- SNM1 (YDR478W), Snm1p: chromatin immunoprecipitation-chip, cellular response to heat
- PKH1 (YDR490C), serine/threonine protein kinase PKH1: chromatin immunoprecipitation-chip, cellular response to heat
- GNP1 (YDR508C), glutamine permease GNP1: chromatin immunoprecipitation-chip, cellular response to heat; chromatin immunoprecipitation-chip
- SMT3 (YDR510W), SUMO family protein SMT3: chromatin immunoprecipitation-chip
- EMI2 (YDR516C), putative glucokinase: microarray RNA expression level
- AGE1 (YDR524C), GTPase-activating protein AGE1: chromatin immunoprecipitation-chip, cellular response to heat
- VAB2 (YEL005C), Vab2p: chromatin immunoprecipitation-chip, cellular response to heat
- EDC3 (YEL015W), Edc3p: chromatin immunoprecipitation-chip, cellular response to heat
- PMP2 (YEL017C-A), proteolipid ATPase: chromatin immunoprecipitation-chip, cellular response to heat
- MMS21 (YEL019C), SUMO ligase MMS21: chromatin immunoprecipitation-chip, cellular response to heat
- PRB1 (YEL060C), proteinase B: chromatin immunoprecipitation-chip, cellular response to heat
- DLD3 (YEL071W), D-lactate dehydrogenase: chromatin immunoprecipitation-chip, cellular response to heat
- PRP22 (YER013W), DEAH-box ATP-dependent RNA helicase PRP22: chromatin immunoprecipitation-chip, cellular response to heat
- BUD25 (YER014C-A), Bud25p: chromatin immunoprecipitation-chip, cellular response to heat
- SBH2 (YER019C-A), Arf family guanine nucleotide exchange factor SBH2: chromatin immunoprecipitation-chip, cellular response to heat
- SMB1 (YER029C), mRNA splicing protein SMB1: chromatin immunoprecipitation-chip, cellular response to heat
- YER039C-A, uncharacterized protein: chromatin immunoprecipitation-chip, cellular response to heat
- MXR1 (YER042W), peptide-methionine-S-sulfoxide reductase: chromatin immunoprecipitation-chip, cellular response to heat
- ERG28 (YER044C), Erg28p: chromatin immunoprecipitation-chip, cellular response to heat
- TPA1 (YER049W), oxidative DNA demethylase: chromatin immunoprecipitation-chip, cellular response to heat
- HOM3 (YER052C), aspartate kinase: chromatin immunoprecipitation-chip, cellular response to heat
- GIP2 (YER054C), Gip2p: chromatin immunoprecipitation-chip, cellular response to heat
- HIS1 (YER055C), ATP phosphoribosyltransferase: chromatin immunoprecipitation-chip, cellular response to heat
- CEM1 (YER061C), fatty acid synthase CEM1: chromatin immunoprecipitation-chip, cellular response to heat
- GPP2 (YER062C), glycerol-1-phosphatase GPP2: chromatin immunoprecipitation-chip, cellular response to heat
- VHR2 (YER064C), Vhr2p: microarray RNA expression level
- ARG5,6 (YER069W), bifunctional acetylglutamate kinase/N-acetyl-gamma-glutamyl-phosphate reductase: chromatin immunoprecipitation-chip, cellular response to heat
- ALD5 (YER073W), aldehyde dehydrogenase (NAD(P)(+)) ALD5: chromatin immunoprecipitation-chip, cellular response to heat
- MET6 (YER091C), 5-methyltetrahydropteroyltriglutamate-homocysteine S-methyltransferase: microarray RNA expression level
- SSA4 (YER103W), Hsp70 family chaperone SSA4: chromatin immunoprecipitation-chip, cellular response to heat
- SPR6 (YER115C), Spr6p: chromatin immunoprecipitation-chip, cellular response to heat
- SHO1 (YER118C), osmosensor SHO1: chromatin immunoprecipitation-chip, cellular response to heat
- GLO3 (YER122C), ADP-ribosylation factor GTPase-activating protein: chromatin immunoprecipitation-chip, cellular response to heat
- BCK2 (YER167W), Bck2p: chromatin immunoprecipitation-chip, cellular response to heat
- RAD3 (YER171W), TFIIH/NER complex ATP-dependent 5'-3' DNA helicase subunit RAD3: chromatin immunoprecipitation-chip, cellular response to heat
- SLO1 (YER180C-A), Slo1p: chromatin immunoprecipitation-chip, cellular response to heat
- DEG1 (YFL001W), pseudouridine synthase DEG1: chromatin immunoprecipitation-chip, cellular response to heat
- SPB4 (YFL002C), ATP-dependent RNA helicase SPB4: chromatin immunoprecipitation-chip, cellular response to heat
- FAR7 (YFR008W), Far7p: chromatin immunoprecipitation-chip, cellular response to heat
- MET10 (YFR030W), sulfite reductase subunit alpha: microarray RNA expression level
- HXK1 (YFR053C), hexokinase 1: chromatin immunoprecipitation-chip, cellular response to heat
- RPN14 (YGL004C), Rpn14p: chromatin immunoprecipitation-chip, cellular response to heat
- LEU1 (YGL009C), 3-isopropylmalate dehydratase LEU1: microarray RNA expression level
- CWH41 (YGL027C), mannosyl-oligosaccharide glucosidase: chromatin immunoprecipitation-chip, cellular response to heat
- RPL30 (YGL030W), 60S ribosomal protein eL30 RPL30: chromatin immunoprecipitation-chip, cellular response to heat
- PNC1 (YGL037C), nicotinamidase: chromatin immunoprecipitation-chip, cellular response to heat; microarray RNA expression level
- YGL041C-B, uncharacterized protein: chromatin immunoprecipitation-chip, cellular response to heat
- MRH4 (YGL064C), ATP-dependent RNA helicase: chromatin immunoprecipitation-chip, cellular response to heat
- HSF1 (YGL073W), stress-responsive transcription factor HSF1: chromatin immunoprecipitation-chip, cellular response to heat
- MPS2 (YGL075C), Mps2p: chromatin immunoprecipitation-chip, cellular response to heat
- MIY3 (YGL082W), Miy3p: chromatin immunoprecipitation-chip, cellular response to heat
- VPS45 (YGL095C), Vps45p: chromatin immunoprecipitation-chip, cellular response to heat
- SEC27 (YGL137W), coatomer subunit beta': chromatin immunoprecipitation-chip, cellular response to heat
- AIM14 (YGL160W), putative metalloreductase: chromatin immunoprecipitation-chip, cellular response to heat
- XRN1 (YGL173C), chromatin-binding exonuclease XRN1: chromatin immunoprecipitation-chip, cellular response to heat
- BUD13 (YGL174W), Bud13p: chromatin immunoprecipitation-chip, cellular response to heat
- TOS3 (YGL179C), serine/threonine protein kinase TOS3: chromatin immunoprecipitation-chip, cellular response to heat
- YGL188C-A, uncharacterized protein: chromatin immunoprecipitation-chip, cellular response to heat
- HOS2 (YGL194C), histone deacetylase HOS2: chromatin immunoprecipitation-chip, cellular response to heat
- YIP4 (YGL198W), Yip4p: chromatin immunoprecipitation-chip, cellular response to heat
- EDC1 (YGL222C), Edc1p: chromatin immunoprecipitation-chip, cellular response to heat
- KAP114 (YGL241W), karyopherin KAP114: chromatin immunoprecipitation-chip, cellular response to heat
- ZRT1 (YGL255W), high-affinity Zn(2+) transporter ZRT1: microarray RNA expression level
- ECT1 (YGR007W), ethanolamine-phosphate cytidylyltransferase: chromatin immunoprecipitation-chip, cellular response to heat
- MSP1 (YGR028W), protein-degrading AAA family ATPase MSP1: chromatin immunoprecipitation-chip, cellular response to heat
- POP6 (YGR030C), ribonuclease P/MRP protein subunit POP6: chromatin immunoprecipitation-chip, cellular response to heat
- MUP1 (YGR055W), Mup1p: chromatin immunoprecipitation-chip, cellular response to heat; chromatin immunoprecipitation-chip
- SPR3 (YGR059W), septin SPR3: chromatin immunoprecipitation-chip, cellular response to heat
- YGR067C, uncharacterized protein: chromatin immunoprecipitation-chip, cellular response to heat
- UTP22 (YGR090W), rRNA-processing protein UTP22: chromatin immunoprecipitation-chip, cellular response to heat
- RRP46 (YGR095C), exosome non-catalytic core subunit RRP46: chromatin immunoprecipitation-chip, cellular response to heat
- GTF1 (YGR102C), glutamyl-tRNA(Gln) amidotransferase subunit F: chromatin immunoprecipitation-chip, cellular response to heat
- SPT6 (YGR116W), chromatin-remodeling histone chaperone SPT6: chromatin immunoprecipitation-chip, cellular response to heat
- YGR121W-A, uncharacterized protein: chromatin immunoprecipitation-chip, cellular response to heat
- CAF130 (YGR134W), CCR4-NOT core subunit CAF130: chromatin immunoprecipitation-chip, cellular response to heat
- TPO2 (YGR138C), spermine transporter: microarray RNA expression level
- VPS62 (YGR141W), Vps62p: chromatin immunoprecipitation-chip, cellular response to heat
- CHO2 (YGR157W), phosphatidylethanolamine N-methyltransferase: microarray RNA expression level
- YGR161W-C, uncharacterized protein: chromatin immunoprecipitation-chip, cellular response to heat
- ERG1 (YGR175C), squalene monooxygenase: chromatin immunoprecipitation-chip, cellular response to heat
- OKP1 (YGR179C), Okp1p: chromatin immunoprecipitation-chip, cellular response to heat
- TIM13 (YGR181W), protein translocase subunit TIM13: chromatin immunoprecipitation-chip, cellular response to heat
- YGR201C, uncharacterized protein: chromatin immunoprecipitation-chip, cellular response to heat
- YGR204C-A, uncharacterized protein: chromatin immunoprecipitation-chip, cellular response to heat
- TDA10 (YGR205W), putative ATP-dependent kinase: chromatin immunoprecipitation-chip, cellular response to heat
- CIR1 (YGR207C), Cir1p: chromatin immunoprecipitation-chip, cellular response to heat
- SER2 (YGR208W), phosphoserine phosphatase: chromatin immunoprecipitation-chip, cellular response to heat
- TRX2 (YGR209C), thioredoxin TRX2: chromatin immunoprecipitation-chip, cellular response to heat
- PET54 (YGR222W), Pet54p: chromatin immunoprecipitation-chip, cellular response to heat
- HSV2 (YGR223C), phosphatidylinositol-3,5-bisphosphate binding protein HSV2: chromatin immunoprecipitation-chip, cellular response to heat
- AZR1 (YGR224W), azole transporter: chromatin immunoprecipitation-chip, cellular response to heat
- YHB1 (YGR234W), flavohemoglobin: microarray RNA expression level
- MIC26 (YGR235C), Mic26p: microarray RNA expression level
- YAP1802 (YGR241C), Yap1802p: chromatin immunoprecipitation-chip, cellular response to heat
- BRF1 (YGR246C), transcription factor TFIIIB subunit BRF1: chromatin immunoprecipitation-chip, cellular response to heat
- GND2 (YGR256W), phosphogluconate dehydrogenase (decarboxylating) GND2: chromatin immunoprecipitation-chip, cellular response to heat
- HUA1 (YGR268C), Hua1p: chromatin immunoprecipitation-chip, cellular response to heat
- SLH1 (YGR271W), RNA helicase: chromatin immunoprecipitation-chip, cellular response to heat
- RNH70 (YGR276C), Rnh70p: chromatin immunoprecipitation-chip, cellular response to heat
- IMA1 (YGR287C), oligo-1,6-glucosidase IMA1: chromatin immunoprecipitation-chip, cellular response to heat
- NPR3 (YHL023C), Npr3p: chromatin immunoprecipitation-chip, cellular response to heat
- VMR1 (YHL035C), putative ATP-binding cassette multidrug transporter VMR1: chromatin immunoprecipitation-chip, cellular response to heat
- YHL042W, uncharacterized protein: chromatin immunoprecipitation-chip, cellular response to heat
- ARN2 (YHL047C), siderophore transporter: chromatin immunoprecipitation-chip, cellular response to heat; microarray RNA expression level
- SOD2 (YHR008C), superoxide dismutase SOD2: chromatin immunoprecipitation-chip, cellular response to heat
- DIA4 (YHR011W), putative serine--tRNA ligase DIA4: chromatin immunoprecipitation-chip, cellular response to heat
- ARD1 (YHR013C), peptide alpha-N-acetyltransferase complex A subunit ARD1: chromatin immunoprecipitation-chip, cellular response to heat
- DAP2 (YHR028C), dipeptidyl aminopeptidase: chromatin immunoprecipitation-chip, cellular response to heat
- DOG2 (YHR043C), 2-deoxyglucose-6-phosphatase: chromatin immunoprecipitation-chip, cellular response to heat
- DOG1 (YHR044C), 2-deoxyglucose-6-phosphatase: chromatin immunoprecipitation-chip, cellular response to heat
- FSH1 (YHR049W), putative serine hydrolase: chromatin immunoprecipitation-chip, cellular response to heat
- CUP1-1 (YHR053C), metallothionein CUP1-1: microarray RNA expression level
- LAM4 (YHR080C), Lam4p: chromatin immunoprecipitation-chip, cellular response to heat
- TOM71 (YHR117W), protein channel TOM71: chromatin immunoprecipitation-chip, cellular response to heat
- NSG1 (YHR133C), Nsg1p: chromatin immunoprecipitation-chip, cellular response to heat
- SPO16 (YHR153C), Spo16p: chromatin immunoprecipitation-chip, cellular response to heat
- LIN1 (YHR156C), U5 snRNP complex subunit LIN1: chromatin immunoprecipitation-chip
- REC104 (YHR157W), Rec104p: chromatin immunoprecipitation-chip
- MPC2 (YHR162W), mitochondrial pyruvate carrier: chromatin immunoprecipitation-chip, cellular response to heat
- RIX1 (YHR197W), Rix1p: chromatin immunoprecipitation-chip, cellular response to heat
- MNL1 (YHR204W), alpha-1,2-mannosidase MNL1: chromatin immunoprecipitation-chip, cellular response to heat
- BAT1 (YHR208W), branched-chain-amino-acid transaminase BAT1: microarray RNA expression level
- PHO12 (YHR215W), acid phosphatase PHO12: microarray RNA expression level
- CMI7 (YIL002W-A), Cmi7p: chromatin immunoprecipitation-chip
- URM1 (YIL008W), ubiquitin-related modifier URM1: chromatin immunoprecipitation-chip, cellular response to heat
- TIR3 (YIL011W), Tir3p: chromatin immunoprecipitation-chip, cellular response to heat; microarray RNA expression level
- CBR1 (YIL043C), cytochrome-b5 reductase: chromatin immunoprecipitation-chip, cellular response to heat
- GPP1 (YIL053W), glycerol-1-phosphatase GPP1: chromatin immunoprecipitation-chip, cellular response to heat
- SER33 (YIL074C), phosphoglycerate dehydrogenase SER33: microarray RNA expression level
- RCI37 (YIL077C), Rci37p: chromatin immunoprecipitation-chip, cellular response to heat
- SDS3 (YIL084C), Sds3p: chromatin immunoprecipitation-chip, cellular response to heat
- XBP1 (YIL101C), Xbp1p: chromatin immunoprecipitation-chip, cellular response to heat
- SHQ1 (YIL104C), Hsp90 cochaperone SHQ1: chromatin immunoprecipitation-chip, cellular response to heat
- SLM1 (YIL105C), phosphatidylinositol 4,5-bisphosphate-binding protein: chromatin immunoprecipitation-chip, cellular response to heat
- HIS5 (YIL116W), histidinol-phosphate transaminase: chromatin immunoprecipitation-chip, cellular response to heat
- MET18 (YIL128W), Met18p: chromatin immunoprecipitation-chip, cellular response to heat
- AXL2 (YIL140W), Axl2p: chromatin immunoprecipitation-chip, cellular response to heat
- CCT2 (YIL142W), chaperonin-containing T-complex subunit CCT2: chromatin immunoprecipitation-chip, cellular response to heat
- RRD1 (YIL153W), peptidylprolyl isomerase RRD1: chromatin immunoprecipitation-chip, cellular response to heat
- IMP2' (YIL154C), Imp21p: chromatin immunoprecipitation-chip, cellular response to heat
- GUT2 (YIL155C), glycerol-3-phosphate dehydrogenase: chromatin immunoprecipitation-chip, cellular response to heat
- COA1 (YIL157C), Coa1p: chromatin immunoprecipitation-chip, cellular response to heat
- YIR016W, uncharacterized protein: chromatin immunoprecipitation-chip, cellular response to heat
- IRC24 (YIR036C), sepiapterin reductase family protein IRC24: chromatin immunoprecipitation-chip, cellular response to heat
- PEP8 (YJL053W), retromer subunit PEP8: chromatin immunoprecipitation-chip, cellular response to heat
- BIT61 (YJL058C), Bit61p: chromatin immunoprecipitation-chip, cellular response to heat
- GWT1 (YJL091C), glucosaminyl-phosphotidylinositol O-acyltransferase: chromatin immunoprecipitation-chip, cellular response to heat
- SRS2 (YJL092W), DNA helicase SRS2: chromatin immunoprecipitation-chip, cellular response to heat
- MEF2 (YJL102W), mitochondrial elongation factor MEF2: chromatin immunoprecipitation-chip, cellular response to heat
- RPE1 (YJL121C), ribulose-phosphate 3-epimerase RPE1: chromatin immunoprecipitation-chip, cellular response to heat
- LCB3 (YJL134W), sphinganine kinase LCB3: chromatin immunoprecipitation-chip, cellular response to heat
- HSP150 (YJL159W), heat shock protein HSP150: chromatin immunoprecipitation-chip, cellular response to heat
- PIR5 (YJL160C), beta-1,3-glucan linked protein: chromatin immunoprecipitation-chip, cellular response to heat
- KRE9 (YJL174W), Kre9p: chromatin immunoprecipitation-chip, cellular response to heat
